Possible Homo sapiens genes, matched automatically to the figure's text: ABL1, PTEN, SGK1, PDK1, AKT1

Caption: Models of Eph signaling in amphid axon guidance. (A) Possible relationships between EFN-1, VAB-1, and the PI3K and ABL-1 pathways in axon guidance. (B) Model for the left–right bias in Eph signaling. Amphid guidance on the left side of the animal is mediated by a VAB-1 kinase-dependent signaling pathway. In the presence of EFN-1, EFN-2 inhibits ventral guidance. In the absence of EFN-1, EFN-2 can promote signaling. The right side relies mostly on a kinase-independent signaling mechanism that is inhibited by EFN-2.
Paper: Mechanisms of Ephrin Receptor Protein Kinase-Independent Signaling in Amphid Axon Guidance in Caenorhabditis elegans. Emily N. Grossman, et al. Genetics. 2013 Nov;195(3):899-913. PMC3813872, F7
Pathway figure: Models of Eph signaling in amphid axon guidance
